Pathway: L-threonine biosynthesis
Organism: Burkholderia ambifaria (strain MC40-6)

Class: Amino-acid biosynthesis

Sub-pathway: L-threonine from L-aspartate
Step 4 of 5: Homoserine kinase, gene thrB (BamMC406_3764), UniProt B1Z151, EC 2.7.1.39
  L-homoserine + ATP = O-phospho-L-homoserine + ADP + H(+) [RHEA:13985]
  Evidence for the pathway: by sequence model
